Caption: Pathway for preparation of 2-hydrazinylpyrido[2,3-d]pyrimidin-4(3H)-ones 6a,b.
Paper: Synthesis of arylidene hydrazinylpyrido[2,3-d]pyrimidin-4-ones as potent anti-microbial agents. Reda M. Abdelhameed, et al. Heliyon. 2020 Sep;6(9):e04956. PMC7511821, F1
Pathway figure: Pathway for preparation of 2-hydrazinylpyrido[2,3-d]pyrimidin-4(3H)-ones 6a,b
